Loss of PUMA protects the ovarian reserve during DNA-damaging chemotherapy and preserves fertility
Loss of PUMA protects the ovarian reserve during DNA-damaging chemotherapy and preserves fertility. Quynh-Nhu Nguyen, et al. Cell Death Dis. 2018 Jun;9(6):618. PMC5966424, F4

DNA damage caused by cisplatin activates a signaling pathway in which TAp63 plays a key regulatory role, with downstream transcriptional induction of Puma, resulting ultimately in the unleashing of the apoptosis effectors BAX and BAK. Cyclophosphamide-induced DNA damage activates an alternate signaling pathway that does not require TAp63; possible mediators are FOXO3a and/or p53. Solid arrows denote known pathways. Dashed arrows denote possible alternative pathways (not yet characterized)
